MNXR207235: reaction in the MetaNetX namespace

Reaction: hydrogencarbonate [side 1] + taurocholate [side 2] + S-Glutathionyl-Ethacrynic-Acid [side 1] = hydrogencarbonate [side 2] + taurocholate [side 1] + S-Glutathionyl-Ethacrynic-Acid [side 2]
Mass and charge balanced. Transport between compartments.
Compounds:
- hydrogencarbonate (MNXM1094693; chebi:17544), CHO3, charge -1, SMILES [H]OC(=O)[O-]
- taurocholate (MNXM1104296; chebi:36257), C26H44NO7S, charge -1, SMILES C[C@H](CCC(=O)NCCS(=O)(=O)[O-])[C@H]1CC[C@H]2[C@@H]3[C@H](O)C[C@@H]4C[C@H](O)CC[C@]4(C)[C@H]3C[C@H](O)[C@]12C
- S-Glutathionyl-Ethacrynic-Acid (MNXM1372797; vmhM:HC02201), C23H25Cl2N3O9S, charge -1, SMILES C=C(CC)C(=O)C1=C(Cl)C(Cl)=C(OCC(=O)SC[C@H](N=C([O-])CCC(N)C([O])=O)C(O)=NCC(=O)O)C=C1

The same reaction in each source database:
- VMH r2162: Bicarbonate [cytosol] + taurocholate [extracellular] + S-Glutathionyl-Ethacrynic-Acid [cytosol] => Bicarbonate [extracellular] + taurocholate [cytosol] + S-Glutathionyl-Ethacrynic-Acid [extracellular]
